Kinetic measurements of one enzymatic reaction (part 1 of 4)
Agrobacterium tumefaciens: ornithine carbamoyltransferase (EC 2.1.3.3), argF (Q8UI70). Source: Control of a futile urea cycle by arginine feedback inhibition of ornithine carbamoyltransferase in Agrobacterium tumefaciens and Rhizobia (PMID 3758074).
  - Carbamoyl phosphate + L-Ornithine => Phosphate + L-Citrulline; inhibited by L-Arginine; rate law Competitive inhibition; pH 8, 30 °C; Km(Carbamoyl phosphate) 3e-05 M, concentration(L-Ornithine) 0.0002 to 0.01 M, Ki(L-Arginine) 5e-05 M, concentration(L-Arginine) 0 to 0.01 M, concentration(Carbamoyl phosphate) 0.01 M
  - Carbamoyl phosphate + L-Ornithine => L-Citrulline + Phosphate; pH 8, 30 °C; Km(L-Ornithine) 0.0008 M, concentration(L-Ornithine) 0 to 0.1 M
  - Carbamoyl phosphate + L-Ornithine => L-Citrulline + Phosphate; inhibited by L-Arginine; IC50(L-Arginine) 0.0012 ± 0.0003 M, concentration(L-Ornithine) 0.01 M, concentration(Carbamoyl phosphate) 0.01 M
  - L-Ornithine + Carbamoyl phosphate => Phosphate + L-Citrulline; inhibited by L-Norvaline; IC50(L-Norvaline) 0.001 ± 0.0003 M, concentration(Carbamoyl phosphate) 0.01 M, concentration(L-Ornithine) 0.01 M
  - Carbamoyl phosphate + L-Ornithine => L-Citrulline + Phosphate; inhibited by Canavanine; concentration(L-Ornithine) 0.01 M, concentration(Carbamoyl phosphate) 0.01 M, IC50(L-Canavanine) 0.008 ± 0.001 M
  - L-Ornithine + Carbamoyl phosphate => Phosphate + L-Citrulline; inhibited by L-2,4-Diaminobutanoate; IC50(L-2,4-Diaminobutyrate) 0.02 ± 0.002 M, concentration(L-Ornithine) 0.01 M, concentration(Carbamoyl phosphate) 0.01 M
  - L-Ornithine + Carbamoyl phosphate => L-Citrulline + Phosphate; inhibited by L-Homoarginine; concentration(Carbamoyl phosphate) 0.01 M, IC50(L-Homoarginine) 0.1 ± 0.015 M, concentration(L-Ornithine) 0.01 M
Bacillus subtilis: ornithine carbamoyltransferase (EC 2.1.3.3).
  - Carbamoyl phosphate + L-Ornithine => L-Citrulline + Phosphate; rate law Competitive inhibition; pH 7.5, 30 °C; concentration(L-Ornithine) 0.01 M, Ki(Phosphonoacetyl-L-ornithine) 1e-06 M
Bacillus subtilis: ornithine carbamoyltransferase (EC 2.1.3.3), argF (P18186). Source: Purification, characterization, and physiological function of Bacillus subtilis ornithine transcarbamylase (PMID 6409880).
  - Carbamoyl phosphate + L-Ornithine => Phosphate + L-Citrulline; rate law Ordered Bi Bi; pH 8.3, 30 °C; Km(Carbamoyl phosphate) 0.0009 M, concentration(L-Ornithine) 0.01 M, concentration(Carbamoyl phosphate) 0.01 M, Km(L-Ornithine) 0.005 M
  - Carbamoyl phosphate + L-Ornithine => L-Citrulline + Phosphate; pH 9.5, 30 °C; Km(Carbamoyl phosphate) 0.00045 M, concentration(Carbamoyl phosphate) 0 to 0.01 M, concentration(L-Ornithine) 0.01 M
Bos taurus: ornithine carbamoyltransferase (EC 2.1.3.3).
  - Carbamoyl phosphate + L-Ornithine => L-Citrulline + Phosphate; pH 7.7, 37 °C; concentration(L-Ornithine) 0 to 0.001 M, Km(L-Ornithine) 0.00133 M
  - Carbamoyl phosphate + L-Ornithine => Phosphate + L-Citrulline; pH 7.7, 37 °C; Km(Carbamoyl phosphate) 0.00106 M, concentration(Carbamoyl phosphate) 0 to 0.001 M
  - L-Ornithine + Carbamoyl phosphate => Phosphate + L-Citrulline; rate law Inhibition; pH 8.5, 25 °C; concentration(L-Ornithine) 0.0025 to 0.1 M, Km(L-Ornithine) 0.0002 M, concentration(p-Hydroxymercuribenzoate) 5e-06 M, concentration(Carbamoyl phosphate) 0.005 M
  - L-Ornithine + Carbamoyl phosphate => Phosphate + L-Citrulline; rate law Inhibition; pH 8.5, 25 °C; concentration(p-Hydroxymercuribenzoate) 5e-06 M, concentration(L-Ornithine) 0.0025 to 0.1 M, concentration(Carbamoyl phosphate) 0.005 M, Km(L-Ornithine) 0.024 M
  - Carbamoyl phosphate + L-Ornithine => Phosphate + L-Citrulline; rate law Inhibition; Km(p-Nitrophenyl acetate) 0.025 M, concentration(5,5'-Dithiobis(2-nitrobenzoic acid)) 0 to 0.01 M, concentration(unknown compound) 3.7e-05 M, concentration(p-Nitrophenyl acetate) 0.0025 M, rate const. 0.135 M^-1 s^-1, rate const. 1.373 M^-1 s^-1, Km(5,5'-Dithiobis(2-nitrobenzoic acid)) 0.00115 M, Km(p-Nitrophenyl acetate) 0.0033 M
  - L-Ornithine + Carbamoyl phosphate => L-Citrulline + Phosphate; rate law Inhibition; pH 8, 25 °C; Km(5,5'-Dithiobis(2-nitrobenzoic acid)) 0.00115 M, concentration(unknown compound) 3.7e-05 M, rate const. 1.373 M^-1 s^-1, rate const. 0.135 M^-1 s^-1, concentration(5,5'-Dithiobis(2-nitrobenzoic acid)) 0 to 0.01 M
Bos taurus: ornithine carbamoyltransferase (EC 2.1.3.3), OTC (Q9N1U7). Source: Kinetics and equilibrium of the inactivation of ornithine transcarbamylases by pyridoxal 5`-phosphate (PMID 16927).
  - L-Ornithine + Carbamoyl phosphate => Phosphate + L-Citrulline; tissue liver; pH 8, 25 °C; concentration(L-Ornithine) 0.001 M, concentration(Carbamoyl phosphate) 0.01 M, Vmax 0.004167 katal g^-1, Km(L-Ornithine) 0.00016 M
  - Carbamoyl phosphate + L-Ornithine => Phosphate + L-Citrulline; tissue liver; pH 8, 25 °C; concentration(L-Ornithine) 0.001 M, concentration(Carbamoyl phosphate) 0.01 M, Vmax 0.002683 katal g^-1, Km(L-Ornithine) 0.00015 M
  - L-Ornithine + Carbamoyl phosphate => Phosphate + L-Citrulline; tissue liver; pH 8, 25 °C; concentration(Carbamoyl phosphate) 0.01 M, concentration(L-Ornithine) 0.001 M, Vmax 0.0012 katal g^-1, Km(L-Ornithine) 0.00013 M
  - Carbamoyl phosphate + L-Ornithine => L-Citrulline + Phosphate; tissue liver; pH 8, 25 °C; concentration(L-Ornithine) 0 to 0.001 M, Vmax 0.00018 katal g^-1, concentration(Carbamoyl phosphate) 0.01 M, Km(L-Ornithine) 0.0002 M
  - Carbamoyl phosphate + L-Ornithine => L-Citrulline + Phosphate; tissue liver; pH 8, 25 °C; Vmax 0.0008834 katal g^-1, Km(L-Ornithine) 0.00014 M, concentration(L-Ornithine) 0 to 0.001 M, concentration(Carbamoyl phosphate) 0.01 M
  - Carbamoyl phosphate + L-Ornithine => Phosphate + L-Citrulline; tissue liver; pH 8, 25 °C; Km(L-Ornithine) 0.00012 M, concentration(L-Ornithine) 0 to 0.001 M, concentration(Carbamoyl phosphate) 0.01 M, Vmax 0.0001433 katal g^-1
  - Carbamoyl phosphate + L-Ornithine => L-Citrulline + Phosphate; tissue liver; pH 8.5, 25 °C; Km(L-Ornithine) 0.00012 M, concentration(L-Ornithine) 0.001 M, Vmax 0.004433 katal g^-1, concentration(Carbamoyl phosphate) 0.01 M
  - L-Ornithine + Carbamoyl phosphate => Phosphate + L-Citrulline; tissue liver; pH 8.5, 25 °C; Km(L-Ornithine) 9.5e-05 M, Vmax 0.002683 katal g^-1, concentration(L-Ornithine) 0.001 M, concentration(Carbamoyl phosphate) 0.01 M
  - Carbamoyl phosphate + L-Ornithine => L-Citrulline + Phosphate; tissue liver; pH 8.5, 25 °C; concentration(Carbamoyl phosphate) 0.01 M, Km(L-Ornithine) 9.6e-05 M, Vmax 0.0012 katal g^-1, concentration(L-Ornithine) 0.001 M
  - Carbamoyl phosphate + L-Ornithine => Phosphate + L-Citrulline; tissue liver; pH 8.5, 25 °C; Km(L-Ornithine) 0.0001 M, concentration(L-Ornithine) 0 to 0.001 M, concentration(Carbamoyl phosphate) 0.01 M, Vmax 0.00017 katal g^-1
  - Carbamoyl phosphate + L-Ornithine => Phosphate + L-Citrulline; tissue liver; pH 8.5, 25 °C; concentration(Carbamoyl phosphate) 0.01 M, Vmax 0.002083 katal g^-1, Km(L-Ornithine) 0.074 M, concentration(L-Ornithine) 0.01 M
Bos taurus: ornithine carbamoyltransferase (EC 2.1.3.3), OTC (Q9N1U7). Source: Ornithine transcarbamylase from Streptococcus faecalis and bovine liver. II. Multiple binding sites for carbamyl-P and L-norvaline, correlation with steady state kinetics (PMID 4622304).
  - L-Ornithine + Carbamoyl phosphate => Phosphate + L-Citrulline; tissue liver; rate law Michaelis-Menten; pH 6.14, 25 °C; Km(L-Ornithine) 0.01 M, concentration(L-Ornithine) 0.001 to 0.05 M, kcat 41 s^-1, concentration(Carbamoyl phosphate) 0.01 M
  - L-Ornithine + Carbamoyl phosphate => L-Citrulline + Phosphate; tissue liver; rate law Michaelis-Menten; pH 6.75, 25 °C; Km(L-Ornithine) 0.00285 M, concentration(L-Ornithine) 0.00075 to 0.03 M, kcat 101 s^-1, concentration(Carbamoyl phosphate) 0.01 M
  - L-Ornithine + Carbamoyl phosphate => Phosphate + L-Citrulline; tissue liver; rate law Michaelis-Menten; pH 7.1, 25 °C; concentration(L-Ornithine) 0.0005 to 0.01 M, Km(L-Ornithine) 0.0014 M, kcat 146 s^-1, concentration(Carbamoyl phosphate) 0.01 M
  - L-Ornithine + Carbamoyl phosphate => Phosphate + L-Citrulline; tissue liver; rate law Michaelis-Menten; pH 7.88, 25 °C; Km(L-Ornithine) 0.00024 M, kcat 180 s^-1, concentration(Carbamoyl phosphate) 0.01 M, concentration(L-Ornithine) 0.0005 to 0.01 M
  - Carbamoyl phosphate + L-Ornithine => Phosphate + L-Citrulline; tissue liver; rate law Michaelis-Menten; pH 8.47, 25 °C; Km(L-Ornithine) 0.00014 M, kcat 187 s^-1, concentration(Carbamoyl phosphate) 0.01 M, concentration(L-Ornithine) 0.0005 to 0.004 M
  - L-Ornithine + Carbamoyl phosphate => Phosphate + L-Citrulline; tissue liver; rate law Michaelis-Menten; pH 8.9, 25 °C; concentration(L-Ornithine) 0.0005 to 0.004 M, concentration(Carbamoyl phosphate) 0.01 M, Km(L-Ornithine) 0.00014 M, kcat 187 s^-1
  - L-Ornithine + Carbamoyl phosphate => Phosphate + L-Citrulline; tissue liver; rate law Michaelis-Menten; pH 7.9, 25 °C; kcat 44 s^-1, Km(Carbamoyl phosphate) 1.7e-05 M, concentration(L-Ornithine) 0.005 M, concentration(Carbamoyl phosphate) 2.5e-06 to 1e-05 M
  - L-Ornithine + Carbamoyl phosphate => L-Citrulline + Phosphate; tissue liver; rate law Michaelis-Menten; pH 8.47, 25 °C; concentration(L-Ornithine) 0.004 M, Km(Carbamoyl phosphate) 3.5e-05 M, kcat 57 s^-1, concentration(Carbamoyl phosphate) 2.5e-06 to 1e-05 M
  - Carbamoyl phosphate + L-Ornithine => L-Citrulline + Phosphate; tissue liver; rate law Michaelis-Menten; pH 8.95, 25 °C; concentration(Carbamoyl phosphate) 2.5e-06 to 1e-05 M, kcat 56 s^-1, Km(Carbamoyl phosphate) 5.8e-05 M, concentration(L-Ornithine) 0.004 M
  - L-Ornithine + Carbamoyl phosphate => Phosphate + L-Citrulline; tissue liver; rate law Michaelis-Menten; pH 7.9, 25 °C; kcat 180 s^-1, concentration(Carbamoyl phosphate) 5e-05 to 0.005 M, Km(Carbamoyl phosphate) 0.00023 M, concentration(L-Ornithine) 0.005 M
  - L-Ornithine + Carbamoyl phosphate => Phosphate + L-Citrulline; tissue liver; rate law Michaelis-Menten; pH 8.47, 25 °C; Km(Carbamoyl phosphate) 0.0004 M, concentration(Carbamoyl phosphate) 5e-05 to 0.005 M, kcat 187 s^-1, concentration(L-Ornithine) 0.004 M
  - Carbamoyl phosphate + L-Ornithine => Phosphate + L-Citrulline; tissue liver; rate law Michaelis-Menten; pH 8.95, 25 °C; kcat 187 s^-1, Km(Carbamoyl phosphate) 0.0005 M, concentration(Carbamoyl phosphate) 5e-05 to 0.005 M, concentration(L-Ornithine) 0.004 M
  - L-Ornithine + Carbamoyl phosphate => Phosphate + L-Citrulline; tissue liver; rate law Michaelis-Menten; pH 7.1, 25 °C; concentration(Carbamoyl phosphate) 0 to 1e-05 M, Km(Carbamoyl phosphate) 6.2e-06 M, concentration(L-Ornithine) 0.01 M
  - L-Ornithine + Carbamoyl phosphate => Phosphate + L-Citrulline; tissue liver; rate law Michaelis-Menten; pH 6.75, 25 °C; Km(Carbamoyl phosphate) 5.75e-06 M, concentration(L-Ornithine) 0.03 M, concentration(Carbamoyl phosphate) 0 to 1e-05 M
  - Carbamoyl phosphate + L-Ornithine => Phosphate + L-Citrulline; tissue liver; rate law Michaelis-Menten; pH 6.18, 25 °C; Km(Carbamoyl phosphate) 2.05e-06 M, concentration(Carbamoyl phosphate) 0 to 1e-05 M, concentration(L-Ornithine) 0.1 M
Caretta caretta: ornithine carbamoyltransferase (EC 2.1.3.3).
  - L-Ornithine + Carbamoyl phosphate => Phosphate + L-Citrulline; rate law Sequential ordered; pH 6.35, 37 °C; Km(L-Ornithine) 6.5e-05 M, concentration(L-Ornithine) 5e-05 to 0.0004 M, concentration(Carbamoyl phosphate) 0.01 M, Km(L-Ornithine) 0.01404 M
  - L-Ornithine + Carbamoyl phosphate => Phosphate + L-Citrulline; rate law Sequential ordered; pH 7.25, 37 °C; Km(L-Ornithine) 0.00204 M, Km(L-Ornithine) 7.3e-05 M, concentration(L-Ornithine) 5e-05 to 0.0004 M, concentration(Carbamoyl phosphate) 0.01 M
  - Carbamoyl phosphate + L-Ornithine => L-Citrulline + Phosphate; rate law Sequential ordered; pH 8, 37 °C; concentration(L-Ornithine) 5e-05 to 0.0004 M, Km(L-Ornithine) 0.00051 M, Km(L-Ornithine) 8.8e-05 M, concentration(Carbamoyl phosphate) 0.01 M
  - L-Ornithine + Carbamoyl phosphate => L-Citrulline + Phosphate; rate law Sequential ordered; pH 8.38, 37 °C; concentration(L-Ornithine) 5e-05 to 0.0004 M, concentration(Carbamoyl phosphate) 0.01 M, Km(L-Ornithine) 6.5e-05 M, Km(L-Ornithine) 0.0002 M
  - Carbamoyl phosphate + L-Ornithine => L-Citrulline + Phosphate; rate law Sequential ordered; pH 8.85, 37 °C; concentration(L-Ornithine) 5e-05 to 0.0004 M, Km(L-Ornithine) 0.000124 M, Km(L-Ornithine) 0.00021 M, concentration(Carbamoyl phosphate) 0.01 M
  - Carbamoyl phosphate + L-Ornithine => Phosphate + L-Citrulline; rate law Sequential ordered; pH 9.95, 37 °C; concentration(Carbamoyl phosphate) 0.01 M, concentration(L-Ornithine) 5e-05 to 0.0004 M, Km(L-Ornithine) 0.00019 M, Km(L-Ornithine) 0.000157 M
  - Carbamoyl phosphate + L-Ornithine => L-Citrulline + Phosphate; rate law Sequential ordered; pH 7.8, 37 °C; concentration(Carbamoyl phosphate) 5e-05 to 0.0008 M, Kd(Carbamoyl phosphate) 0.0005 M, Km(L-Ornithine) 0.00086 M, concentration(L-Ornithine) 5e-05 to 0.0004 M, Ki(Phosphate) 0.00425 M, Km(Carbamoyl phosphate) 0.00022 M
Caretta caretta: ornithine carbamoyltransferase (EC 2.1.3.3). Source: Purification and properties of ornithine carbamoyltransferase from loggerhead turtle liver (PMID 12108925).
  - L-Ornithine + Carbamoyl phosphate => L-Citrulline + Phosphate; tissue liver; rate law Sequential ordered; pH 6.66, 37 °C; concentration(Carbamoyl phosphate) 0.01 M, concentration(L-Ornithine) 5e-05 to 0.0004 M, Km(L-Ornithine) 0.00473 M, Km(L-Ornithine) 4.4e-05 M
  - Carbamoyl phosphate + L-Ornithine => Phosphate + L-Citrulline; tissue liver; rate law Sequential ordered; pH 6.95, 37 °C; concentration(L-Ornithine) 5e-05 to 0.0004 M, concentration(Carbamoyl phosphate) 0.01 M, Km(L-Ornithine) 0.00273 M, Km(L-Ornithine) 4.9e-05 M
  - Carbamoyl phosphate + L-Ornithine => L-Citrulline + Phosphate; tissue liver; rate law Sequential ordered; pH 7.71, 37 °C; concentration(Carbamoyl phosphate) 0.01 M, Km(L-Ornithine) 9.1e-05 M, Km(L-Ornithine) 0.00094 M, concentration(L-Ornithine) 5e-05 to 0.0004 M
Enterococcus faecalis: ornithine carbamoyltransferase (EC 2.1.3.3).
  - L-Ornithine + Carbamoyl phosphate => L-Citrulline + Phosphate; rate law Ping Pong Bi Bi; recombinant; Km(L-Ornithine) 0.00125 M, concentration(Carbamoyl phosphate) 0.0001 to 0.006 M, concentration(L-Ornithine) 0.001 to 0.005 M, Km(Carbamoyl phosphate) 0.00016 M, Vmax 9.5e-12 mol/s
  - Carbamoyl phosphate + L-Ornithine => Phosphate + L-Citrulline; rate law Inhibition; pH 8.1, 25 °C; Km(L-Ornithine) 0.0008 M, concentration(L-Ornithine) 0.0025 to 0.1 M, concentration(Carbamoyl phosphate) 0.005 M, concentration(p-Hydroxymercuribenzoate) 5e-06 M
  - L-Ornithine + Carbamoyl phosphate => L-Citrulline + Phosphate; rate law Inhibition; pH 8.1, 25 °C; Km(L-Ornithine) 0.02 M, concentration(Carbamoyl phosphate) 0.005 M, concentration(L-Ornithine) 0.0025 to 0.1 M, concentration(p-Hydroxymercuribenzoate) 5e-06 M
  - Carbamoyl phosphate + L-Ornithine => L-Citrulline + Phosphate; rate law Inhibition; pH 4.72, 25 °C; concentration(5,5'-Dithiobis(2-nitrobenzoic acid)) 0 to 0.0025 M, rate const. 10 M^-1 s^-1, Km(5,5'-Dithiobis(2-nitrobenzoic acid)) 0.00033 M, concentration(unknown compound) 7e-06 to 3.5e-05 M, rate const. 38 M^-1 s^-1
  - L-Ornithine + Carbamoyl phosphate => L-Citrulline + Phosphate; rate law Inhibition; concentration(unknown compound) 7e-06 to 3.5e-05 M, rate const. 19.5 M^-1 s^-1, rate const. 9.333 M^-1 s^-1, Km(5,5'-Dithiobis(2-nitrobenzoic acid)) 0.00033 M, concentration(5,5'-Dithiobis(2-nitrobenzoic acid)) 0 to 0.0025 M
Enterococcus faecalis: ornithine carbamoyltransferase (EC 2.1.3.3). Source: Ornithine transcarbamylase: steady-state kinetic properties (PMID 5003693).
  - L-Ornithine + Carbamoyl phosphate => Phosphate + L-Citrulline; rate law Product inhibition; pH 8, 15 °C; concentration(Phosphate) 0.0005 to 0.005 M, concentration(L-Ornithine) 0.001 M, concentration(Carbamoyl phosphate) 0.0004 M, Ki(Phosphate) 0.002 M
Enterococcus faecalis: ornithine carbamoyltransferase (EC 2.1.3.3), ptcA (Q837U7). Source: Structure and properties of the putrescine carbamoyltransferase of Streptococcus faecalis (PMID 116850).
  - L-Ornithine + Carbamoyl phosphate => Phosphate + L-Citrulline; rate law Michaelis-Menten; pH 7, 37 °C; Km(L-Ornithine) 0.013 M, concentration(Carbamoyl phosphate) 1.25e-06 M, Vmax 0.0006354 mol s^-1 g^-1
  - L-Ornithine + Carbamoyl phosphate => Phosphate + L-Citrulline; rate law Rapid equilibrium random; pH 7, 37 °C; concentration(Carbamoyl phosphate) 0 to 0.01 M, Kd(Carbamoyl phosphate) 1.54e-06 ± 2e-07 M, concentration(L-Ornithine) 0 to 0.01 M, Km(Carbamoyl phosphate) 0.00021 ± 5e-05 M, Km(L-Ornithine) 0.0061 ± 0.002 M
  - L-Ornithine + Carbamoyl phosphate => Phosphate + L-Citrulline; rate law Rapid equilibrium random; pH 7, 37 °C; Km(L-Ornithine) 0.0061 ± 0.002 M, Kd(L-Ornithine) 0.00058 ± 8e-05 M, Km(Carbamoyl phosphate) 0.00021 ± 5e-05 M, concentration(L-Ornithine) 0 to 0.01 M, concentration(Carbamoyl phosphate) 0 to 0.01 M
Enterococcus faecalis: ornithine carbamoyltransferase (EC 2.1.3.3), ptcA (Q837U7), arcB (Q839Q5). Source: Ornithine transcarbamylase from Streptococcus faecalis and bovine liver. II. Multiple binding sites for carbamyl-P and L-norvaline, correlation with steady state kinetics (PMID 4622304).
  - L-Ornithine + Carbamoyl phosphate => Phosphate + L-Citrulline; rate law Sequential ordered Bi Bi; pH 6.56, 25 °C; Km(L-Ornithine) 0.0021 M, Kd(Carbamoyl phosphate) 3.9e-06 M, Km(Carbamoyl phosphate) 9.7e-06 M, concentration(L-Ornithine) 0 to 0.016 M, Keq 8100 M, concentration(Carbamoyl phosphate) 0 to 0.005 M, kcat 220 s^-1
  - Carbamoyl phosphate + L-Ornithine => L-Citrulline + Phosphate; rate law Sequential ordered Bi Bi; pH 7.12, 25 °C; concentration(L-Ornithine) 0 to 0.016 M, Keq 5900 M, kcat 700 s^-1, Km(Carbamoyl phosphate) 4.5e-05 M, concentration(Carbamoyl phosphate) 0 to 0.005 M, Km(L-Ornithine) 0.00115 M, Kd(Carbamoyl phosphate) 7.5e-06 M
  - L-Ornithine + Carbamoyl phosphate => Phosphate + L-Citrulline; rate law Sequential ordered Bi Bi; pH 7.37, 25 °C; Kd(Carbamoyl phosphate) 9e-06 M, Km(Carbamoyl phosphate) 7.2e-05 M, concentration(Carbamoyl phosphate) 0 to 0.005 M, kcat 1070 s^-1, concentration(L-Ornithine) 0 to 0.016 M, Km(L-Ornithine) 0.00097 M
  - Carbamoyl phosphate + L-Ornithine => L-Citrulline + Phosphate; rate law Sequential ordered Bi Bi; pH 7.9, 25 °C; concentration(Carbamoyl phosphate) 0 to 0.005 M, Keq 7400 M, Kd(Carbamoyl phosphate) 9.3e-06 M, Km(Carbamoyl phosphate) 0.000176 M, kcat 2290 s^-1, concentration(L-Ornithine) 0 to 0.016 M, Km(L-Ornithine) 0.00074 M
  - L-Citrulline + Phosphate => Carbamoyl phosphate + L-Ornithine; rate law Sequential ordered Bi Bi; pH 6.56, 25 °C; Km(L-Citrulline) 0.016 M, concentration(Phosphate) 0 to 0.00626 M, kcat 62 s^-1, concentration(L-Citrulline) 0 to 0.05 M, Km(Phosphate) 0.0015 M, Kd(Phosphate) 0.011 M
  - L-Citrulline + Phosphate => Carbamoyl phosphate + L-Ornithine; rate law Sequential ordered Bi Bi; pH 7.12, 25 °C; concentration(Phosphate) 0 to 0.00626 M, Kd(Phosphate) 0.0079 M, Km(Phosphate) 0.0008 M, kcat 89 s^-1, Km(L-Citrulline) 0.017 M, concentration(L-Citrulline) 0 to 0.05 M
  - Phosphate + L-Citrulline => L-Ornithine + Carbamoyl phosphate; rate law Sequential ordered Bi Bi; pH 7.66, 25 °C; Km(Phosphate) 0.0013 M, concentration(L-Citrulline) 0 to 0.05 M, concentration(Phosphate) 0 to 0.00626 M, kcat 69 s^-1, Km(L-Citrulline) 0.015 M, Kd(Phosphate) 0.008 M
  - Phosphate + L-Citrulline => Carbamoyl phosphate + L-Ornithine; rate law Sequential ordered Bi Bi; pH 8.8, 25 °C; concentration(Phosphate) 0 to 0.00626 M, Km(Phosphate) 0.0016 M, Km(L-Citrulline) 0.032 M, Kd(Phosphate) 0.0046 M, kcat 15 s^-1, concentration(L-Citrulline) 0 to 0.05 M
  - Carbamoyl phosphate + L-Ornithine => L-Citrulline + Phosphate; inhibited by L-Norvaline; rate law Competitive inhibition; pH 7.9, 25 °C; concentration(Carbamoyl phosphate) 0.001 M, concentration(L-Norvaline) 3e-05 to 0.0005 M, Ki(L-Norvaline) 6.3e-05 to 7.3e-05 M
  - Carbamoyl phosphate + L-Ornithine => L-Citrulline + Phosphate; inhibited by L-Norvaline; rate law Competitive inhibition; pH 7.9, 25 °C; concentration(Carbamoyl phosphate) 2e-05 M, concentration(L-Norvaline) 3e-05 to 0.0005 M, Ki(L-Norvaline) 4.3e-05 to 5.2e-05 M
  - Carbamoyl phosphate + L-Ornithine => Phosphate + L-Citrulline; inhibited by L-Norvaline; rate law Competitive inhibition; pH 7.13, 25 °C; concentration(L-Norvaline) 6e-05 M, Ki(L-Norvaline) 6.5e-05 M, concentration(Carbamoyl phosphate) 0.0025 M
  - Carbamoyl phosphate + L-Ornithine => L-Citrulline + Phosphate; inhibited by L-Norvaline; rate law Competitive inhibition; pH 7.37, 25 °C; Ki(L-Norvaline) 4.6e-05 M, concentration(Carbamoyl phosphate) 0.0002 M, concentration(L-Norvaline) 6e-05 M
  - Carbamoyl phosphate + L-Ornithine => Phosphate + L-Citrulline; inhibited by L-Norvaline; rate law Competitive inhibition; pH 8.5, 25 °C; concentration(Carbamoyl phosphate) 2e-05 M, concentration(L-Norvaline) 6e-05 M, Ki(L-Norvaline) 5.2e-05 M
  - L-Ornithine + Carbamoyl phosphate => Phosphate + L-Citrulline; inhibited by L-Norvaline; rate law Competitive inhibition; pH 8.98, 25 °C; concentration(L-Norvaline) 6e-05 M, concentration(Carbamoyl phosphate) 2.5e-05 M, Ki(L-Norvaline) 6.1e-05 M
  - L-Ornithine + Carbamoyl phosphate => L-Citrulline + Phosphate; rate law Sequential Bi Bi with substrate inhibition; pH 7.13, 25 °C; concentration(Carbamoyl phosphate) 2e-05 M, kcat 700 s^-1, Km(L-Ornithine) 0.00115 M, Ki(L-Ornithine) 0.023 M, Km(Carbamoyl phosphate) 4.5e-05 M, Kd(Carbamoyl phosphate) 7.5e-06 M, concentration(L-Ornithine) 0 to 0.016 M
  - Carbamoyl phosphate + L-Ornithine => Phosphate + L-Citrulline; rate law Sequential Bi Bi with substrate inhibition; pH 8.5, 25 °C; Ki(L-Ornithine) 0.001 M, concentration(Carbamoyl phosphate) 2e-05 M, concentration(L-Ornithine) 0 to 0.016 M
  - Carbamoyl phosphate + L-Ornithine => L-Citrulline + Phosphate; rate law Sequential Bi Bi with substrate inhibition; pH 8.5, 25 °C; concentration(Carbamoyl phosphate) 0.01 M, Ki(L-Ornithine) 0.0125 M, concentration(L-Ornithine) 0 to 0.016 M
  - Carbamoyl phosphate + L-Ornithine => L-Citrulline + Phosphate; rate law Sequential Bi Bi with substrate inhibition; pH 8.98, 25 °C; concentration(Carbamoyl phosphate) 2.5e-05 M, concentration(L-Ornithine) 0 to 0.016 M, Ki(L-Ornithine) 0.00045 M
  - L-Ornithine + Carbamoyl phosphate => L-Citrulline + Phosphate; rate law Sequential Bi Bi with substrate inhibition; pH 8.98, 25 °C; concentration(L-Ornithine) 0 to 0.016 M, Ki(L-Ornithine) 0.0075 M, concentration(Carbamoyl phosphate) 0.01 M
  - L-Citrulline + Phosphate => Carbamoyl phosphate + L-Ornithine; inhibited by L-Norvaline; rate law Competitive inhibition; pH 7.9, 25 °C; concentration(Phosphate) 0.00623 M, Ki(L-Norvaline) 0.0006 M, concentration(L-Norvaline) 0.0003 M, concentration(L-Citrulline) 0 to 0.05 M, Ki(L-Norvaline) 0.0002 M
  - L-Citrulline + Phosphate => Carbamoyl phosphate + L-Ornithine; inhibited by L-Norvaline; rate law Competitive inhibition; pH 7.9, 25 °C; concentration(L-Citrulline) 0 to 0.05 M, concentration(L-Norvaline) 0.0003 M, concentration(Phosphate) 0.00083 M, Ki(L-Norvaline) 0.0019 M, Ki(L-Norvaline) 8.3e-05 M
  - L-Citrulline + Phosphate => Carbamoyl phosphate + L-Ornithine; inhibited by L-Norvaline; rate law Competitive inhibition; pH 7.9, 25 °C; concentration(Phosphate) 0.00623 M, Ki(L-Norvaline) 0.00032 M, Ki(L-Norvaline) 0.00066 M, concentration(L-Citrulline) 0 to 0.05 M, concentration(L-Norvaline) 0.001 M
  - Phosphate + L-Citrulline => Carbamoyl phosphate + L-Ornithine; inhibited by L-Norvaline; rate law Competitive inhibition; pH 7.9, 25 °C; concentration(L-Norvaline) 0.006 M, concentration(L-Citrulline) 0 to 0.05 M, Ki(L-Norvaline) 0.00051 M, concentration(Phosphate) 0.00623 M, Ki(L-Norvaline) 0.00145 M
  - Phosphate + L-Citrulline => Carbamoyl phosphate + L-Ornithine; inhibited by L-Norvaline; rate law Competitive inhibition; pH 7.9, 25 °C; concentration(L-Citrulline) 0 to 0.05 M, Ki(L-Norvaline) 0.00012 M, concentration(Phosphate) 0.00083 M, concentration(L-Norvaline) 0.001 M, Ki(L-Norvaline) 0.0024 M
  - L-Citrulline + Phosphate => L-Ornithine + Carbamoyl phosphate; inhibited by L-Norvaline; rate law Competitive inhibition; pH 7.9, 25 °C; concentration(L-Norvaline) 0.006 M, concentration(L-Citrulline) 0 to 0.05 M, Ki(L-Norvaline) 0.00025 M, concentration(Phosphate) 0.00083 M, Ki(L-Norvaline) 0.0039 M
Enterococcus faecalis: ornithine carbamoyltransferase (EC 2.1.3.3), arcB (Q839Q5). Source: Structure and properties of the putrescine carbamoyltransferase of Streptococcus faecalis (PMID 116850).
  - Carbamoyl phosphate + L-Ornithine => Phosphate + L-Citrulline; specific enz. activity 0.0001033 mol s^-1 g^-1
Enterococcus faecalis: ornithine carbamoyltransferase (EC 2.1.3.3), arcB (Q839Q5). Source: Kinetics and equilibrium of the inactivation of ornithine transcarbamylases by pyridoxal 5`-phosphate (PMID 16927).
  - Carbamoyl phosphate + L-Ornithine => Phosphate + L-Citrulline; rate law Sequential ordered; pH 8, 25 °C; Ki(Carbamoyl phosphate) 1e-05 M, concentration(Carbamoyl phosphate) 0 to 0.001 M, concentration(L-Ornithine) 0.01 M, Km(L-Ornithine) 0.00061 M, Km(Carbamoyl phosphate) 0.00028 M
  - Carbamoyl phosphate + L-Ornithine => L-Citrulline + Phosphate; pH 8, 25 °C; Km(Carbamoyl phosphate) 0.001 M, Km(L-Ornithine) 0.00088 M, concentration(Carbamoyl phosphate) 0.001 to 0.01 M, concentration(L-Ornithine) 0.01 M
  - L-Ornithine + Carbamoyl phosphate => L-Citrulline + Phosphate; pH 8, 25 °C; concentration(L-Ornithine) 0.01 M, Km(Carbamoyl phosphate) 0.00082 M, Ki(Carbamoyl phosphate) 0.0003 M, concentration(Carbamoyl phosphate) 0 to 0.001 M, Km(L-Ornithine) 0.0006 M
  - Carbamoyl phosphate + L-Ornithine => Phosphate + L-Citrulline; inhibited by L-Norvaline; pH 8, 25 °C; Ki(L-Norvaline) 6.5e-05 M, concentration(Carbamoyl phosphate) 0.005 M
  - L-Ornithine + Carbamoyl phosphate => L-Citrulline + Phosphate; inhibited by L-Norvaline; pH 8, 25 °C; concentration(Carbamoyl phosphate) 0.005 M, Ki(L-Norvaline) 0.00012 M
Enterococcus faecalis: ornithine carbamoyltransferase (EC 2.1.3.3), arcB (Q839Q5). Source: Ornithine transcarbamylase: steady-state kinetic properties (PMID 5003693).
  - L-Ornithine + Carbamoyl phosphate => Phosphate + L-Citrulline; rate law Ping Pong Bi Bi; pH 6, 15 °C; concentration(L-Ornithine) 5e-05 to 0.001 M, concentration(Carbamoyl phosphate) 5e-05 to 0.001 M, Km(L-Ornithine) 0.008 ± 0.0008 M, Vmax 0.0001833 mol s^-1 g^-1, Km(Carbamoyl phosphate) 3e-05 ± 3e-06 M
  - Carbamoyl phosphate + L-Ornithine => Phosphate + L-Citrulline; rate law Ping Pong Bi Bi; pH 7, 15 °C; Km(L-Ornithine) 0.0014 ± 0.0002 M, Vmax 0.0025 mol s^-1 g^-1, Km(Carbamoyl phosphate) 0.00014 ± 1e-05 M, concentration(L-Ornithine) 5e-05 to 0.001 M, concentration(Carbamoyl phosphate) 5e-05 to 0.001 M
  - Carbamoyl phosphate + L-Ornithine => L-Citrulline + Phosphate; rate law Ping Pong Bi Bi; pH 7, 37 °C; concentration(L-Ornithine) 5e-05 to 0.001 M, Km(L-Ornithine) 0.0016 ± 0.0003 M, concentration(Carbamoyl phosphate) 5e-05 to 0.001 M, Vmax 0.006417 mol s^-1 g^-1, Km(Carbamoyl phosphate) 0.00011 ± 2e-05 M
  - L-Ornithine + Carbamoyl phosphate => L-Citrulline + Phosphate; rate law Ping Pong Bi Bi; pH 7.5, 15 °C; Vmax 0.007833 mol s^-1 g^-1, Km(L-Ornithine) 0.0017 ± 0.0002 M, concentration(L-Ornithine) 5e-05 to 0.001 M, Km(Carbamoyl phosphate) 0.00031 ± 3e-05 M, concentration(Carbamoyl phosphate) 5e-05 to 0.001 M
  - L-Ornithine + Carbamoyl phosphate => Phosphate + L-Citrulline; rate law Ping Pong Bi Bi; pH 8, 15 °C; concentration(L-Ornithine) 5e-05 to 0.001 M, Vmax 0.007717 mol s^-1 g^-1, concentration(Carbamoyl phosphate) 5e-05 to 0.001 M, Km(L-Ornithine) 0.00078 ± 9e-05 M, Km(Carbamoyl phosphate) 0.00053 ± 6e-05 M
  - L-Ornithine + Carbamoyl phosphate => Phosphate + L-Citrulline; rate law Ping Pong Bi Bi; pH 8, 37 °C; Km(L-Ornithine) 0.00074 ± 4e-05 M, Vmax 0.01875 mol s^-1 g^-1, Km(Carbamoyl phosphate) 0.00018 ± 1e-05 M, concentration(Carbamoyl phosphate) 5e-05 to 0.001 M, concentration(L-Ornithine) 5e-05 to 0.001 M
  - Carbamoyl phosphate + L-Ornithine => L-Citrulline + Phosphate; rate law Ping Pong Bi Bi; pH 8.4, 15 °C; Km(Carbamoyl phosphate) 0.00044 ± 9e-05 M, concentration(L-Ornithine) 5e-05 to 0.001 M, Km(L-Ornithine) 0.00045 ± 0.00012 M, Vmax 0.006567 mol s^-1 g^-1, concentration(Carbamoyl phosphate) 5e-05 to 0.001 M
  - L-Ornithine + Carbamoyl phosphate => L-Citrulline + Phosphate; inhibited by 2-Amino-5-hydroxyvaleric acid; rate law Ping Pong Bi Bi with competitive inhibition; pH 8, 37 °C; concentration(Carbamoyl phosphate) 5e-05 to 0.001 M, concentration(L-Ornithine) 5e-05 to 0.001 M, Km(L-Ornithine) 0.00082 ± 4e-05 M, concentration(2-Amino-5-hydroxyvaleric acid) 0.0005 to 0.005 M, Ki(2-Amino-5-hydroxyvaleric acid) 0.00154 ± 2e-05 M, Km(Carbamoyl phosphate) 0.0002 ± 1e-05 M
  - L-Ornithine + Carbamoyl phosphate => L-Citrulline + Phosphate; inhibited by L-Norvaline; rate law Inhibition; pH 8, 15 °C; concentration(L-Ornithine) 5e-05 to 0.001 M, Ki(L-Norvaline) 5e-05 M, concentration(Carbamoyl phosphate) 5e-05 to 0.001 M, concentration(L-Norvaline) 1e-05 to 0.0002 M
Enterococcus faecalis: ornithine carbamoyltransferase (EC 2.1.3.3), arcB (Q839Q5), ptcA (Q837U7). Source: Ornithine transcarbamylase from Streptococcus faecalis and bovine liver. II. Multiple binding sites for carbamyl-P and L-norvaline, correlation with steady state kinetics (PMID 4622304).
  - Carbamoyl phosphate + L-Ornithine => Phosphate + L-Citrulline; rate law Sequential ordered Bi Bi; pH 8.41, 25 °C; kcat 3390 s^-1, Keq 7400 M, concentration(Carbamoyl phosphate) 0 to 0.005 M, Km(Carbamoyl phosphate) 0.00029 M, concentration(L-Ornithine) 0 to 0.016 M, Kd(Carbamoyl phosphate) 1.2e-05 M, Km(L-Ornithine) 0.00068 M
  - Carbamoyl phosphate + L-Ornithine => L-Citrulline + Phosphate; rate law Sequential ordered Bi Bi; pH 8.8, 25 °C; Km(L-Ornithine) 0.00067 M, kcat 3580 s^-1, concentration(Carbamoyl phosphate) 0 to 0.005 M, Km(Carbamoyl phosphate) 0.0004 M, concentration(L-Ornithine) 0 to 0.016 M, Kd(Carbamoyl phosphate) 1.8e-05 M, Keq 7200 M
  - Phosphate + L-Citrulline => Carbamoyl phosphate + L-Ornithine; rate law Sequential ordered Bi Bi; pH 7.9, 25 °C; concentration(Phosphate) 0 to 0.00626 M, Kd(Phosphate) 0.0054 M, concentration(L-Citrulline) 0 to 0.05 M, Km(Phosphate) 0.0018 M, kcat 72 s^-1, Km(L-Citrulline) 0.024 M
  - Phosphate + L-Citrulline => Carbamoyl phosphate + L-Ornithine; rate law Sequential ordered Bi Bi; pH 8.41, 25 °C; concentration(L-Citrulline) 0 to 0.05 M, concentration(Phosphate) 0 to 0.00626 M, Km(Phosphate) 0.0019 M, Kd(Phosphate) 0.0057 M, Km(L-Citrulline) 0.026 M, kcat 40 s^-1
  - Carbamoyl phosphate + L-Ornithine => L-Citrulline + Phosphate; inhibited by L-Norvaline; rate law Competitive inhibition; pH 7.9, 25 °C; concentration(Carbamoyl phosphate) 0.01 M, concentration(L-Norvaline) 6e-05 to 0.0005 M, Ki(L-Norvaline) 6.7e-05 to 8.2e-05 M
  - L-Ornithine + Carbamoyl phosphate => Phosphate + L-Citrulline; inhibited by L-Norvaline; rate law Competitive inhibition; pH 7.13, 25 °C; Ki(L-Norvaline) 4.5e-05 M, concentration(Carbamoyl phosphate) 2e-05 M, concentration(L-Norvaline) 6e-05 M
  - L-Ornithine + Carbamoyl phosphate => Phosphate + L-Citrulline; inhibited by L-Norvaline; rate law Competitive inhibition; pH 7.37, 25 °C; concentration(Carbamoyl phosphate) 0.005 M, Ki(L-Norvaline) 6.3e-05 M, concentration(L-Norvaline) 6e-05 M
  - Carbamoyl phosphate + L-Ornithine => Phosphate + L-Citrulline; inhibited by L-Norvaline; rate law Competitive inhibition; pH 8.5, 25 °C; Ki(L-Norvaline) 8.3e-05 M, concentration(Carbamoyl phosphate) 0.01 M, concentration(L-Norvaline) 6e-05 M
  - L-Ornithine + Carbamoyl phosphate => L-Citrulline + Phosphate; inhibited by L-Norvaline; rate law Competitive inhibition; pH 8.98, 25 °C; Ki(L-Norvaline) 0.000118 M, concentration(Carbamoyl phosphate) 0.01 M, concentration(L-Norvaline) 6e-05 M
  - Carbamoyl phosphate + L-Ornithine => Phosphate + L-Citrulline; rate law Sequential Bi Bi with substrate inhibition; pH 7.37, 25 °C; concentration(Carbamoyl phosphate) 2e-05 M, concentration(L-Ornithine) 0 to 0.016 M, Ki(L-Ornithine) 0.011 M, Km(Carbamoyl phosphate) 7.2e-05 M, Kd(Carbamoyl phosphate) 9e-06 M, Km(L-Ornithine) 0.00097 M, kcat 1070 s^-1
  - Carbamoyl phosphate + L-Ornithine => Phosphate + L-Citrulline; rate law Sequential Bi Bi with substrate inhibition; pH 7.9, 25 °C; kcat 2290 s^-1, concentration(Carbamoyl phosphate) 2e-05 M, Km(Carbamoyl phosphate) 0.000176 M, Kd(Carbamoyl phosphate) 9.3e-06 M, Km(L-Ornithine) 0.00074 M, Ki(L-Ornithine) 0.0035 M, concentration(L-Ornithine) 0 to 0.016 M
  - Carbamoyl phosphate + L-Ornithine => Phosphate + L-Citrulline; rate law Sequential Bi Bi with substrate inhibition; pH 7.9, 25 °C; Kd(Carbamoyl phosphate) 9.3e-06 M, Km(Carbamoyl phosphate) 0.000176 M, Km(L-Ornithine) 0.00074 M, concentration(L-Ornithine) 0 to 0.016 M, concentration(Carbamoyl phosphate) 0.01 M, Ki(L-Ornithine) 0.043 M, kcat 2290 s^-1
  - L-Citrulline + Phosphate => Carbamoyl phosphate + L-Ornithine; inhibited by L-Norvaline; rate law Competitive inhibition; pH 7.9, 25 °C; concentration(L-Norvaline) 0.0003 M, concentration(Phosphate) 0.0021 M, Ki(L-Norvaline) 0.00053 M, Ki(L-Norvaline) 0.00017 M, concentration(L-Citrulline) 0 to 0.05 M
  - L-Citrulline + Phosphate => Carbamoyl phosphate + L-Ornithine; inhibited by L-Norvaline; rate law Competitive inhibition; pH 7.9, 25 °C; concentration(Phosphate) 0.0021 M, Ki(L-Norvaline) 0.0007 M, concentration(L-Norvaline) 0.001 M, Ki(L-Norvaline) 0.00022 M, concentration(L-Citrulline) 0 to 0.05 M
  - L-Citrulline + Phosphate => Carbamoyl phosphate + L-Ornithine; inhibited by L-Norvaline; rate law Competitive inhibition; pH 7.9, 25 °C; Ki(L-Norvaline) 0.00035 M, concentration(L-Citrulline) 0 to 0.05 M, concentration(L-Norvaline) 0.006 M, concentration(Phosphate) 0.0021 M, Ki(L-Norvaline) 0.002 M
Enterococcus faecalis: putrescine carbamoyltransferase (EC 2.1.3.6), ptcA (Q837U7). Source: Putrescine carbamoyltransferase (Streptococcus faecalis) (PMID 6413820).
  - Carbamoyl phosphate + L-Ornithine => Phosphate + L-Citrulline; pH 7, 37 °C; Km(L-Ornithine) 0.013 M, concentration(Carbamoyl phosphate) 0.01 M, concentration(unknown compound) 5 to 10 mg/ml
Escherichia coli: ornithine carbamoyltransferase (EC 2.1.3.3).
  - Carbamoyl phosphate + L-Ornithine => Phosphate + L-Citrulline; rate law Inhibition; pH 8.5, 37 °C; concentration(Carbamoyl phosphate) 0.005 M, concentration(Norvaline) 0.0001 to 0.01 M, Ki(N-(Phosphonoacetyl)-L-ornithine) 7.7e-07 M, concentration((R)-N-(N-Sulfodiaminophosphinyl)-L-ornithine) 0.0001 to 0.01 M, Ki(Diaminobutyric acid) 0.0064 M, Ki(Phosphate) 0.002 M, concentration(Arsenate) 0.0001 to 0.01 M, concentration(L-Ornithine) 0.00025 to 0.002 M, concentration(N-(Phosphonoacetyl)-L-ornithine) 0.0001 to 0.01 M, Ki(Arsenate) 0.005 M, Ki(Norvaline) 0.00016 M, Ki((R)-N-(N-Sulfodiaminophosphinyl)-L-ornithine) 1.6e-12 M, concentration(Diaminobutyric acid) 0.0001 to 0.01 M
Escherichia coli: ornithine carbamoyltransferase (EC 2.1.3.3). Source: Kinetic Analysis of the L-Ornithine transcarbamoylase from Pseudomonas savastanoi pv. phaseolicola That Is Resistant to the Transition State Analogue (R)-Ndelta-(N'-Sulfodiaminophosphinyl)-L-ornithine (PMID 15766270).
  - L-Ornithine + Carbamoyl phosphate => L-Citrulline + Phosphate; rate law Sequential ordered Bi Bi; pH 8.5, 37 °C; Km(Carbamoyl phosphate) 0.00024 M, Ki(Carbamoyl phosphate) 1.3e-05 M, Km(L-Ornithine) 0.00086 M, concentration(L-Ornithine) 0.000125 to 0.0015 M, kcat 3450 s^-1, concentration(Carbamoyl phosphate) 0.002 to 0.01 M, Ki(L-Ornithine) 4.7e-05 M
Escherichia coli: ornithine carbamoyltransferase (EC 2.1.3.3), argI (P04391). Source: Escherichia coli ornithine carbamolytransferase isoenzymes: evolutionary significance and the isolation of lambdaargF and lambdaargI transducing bacteriophages (PMID 789338).
  - Carbamoyl phosphate + L-Ornithine => L-Citrulline + Phosphate; pH 6.8, 37 °C; Km(Carbamoyl phosphate) 1e-05 M, kcat 0.03889 mol s^-1 g^-1, Km(L-Ornithine) 0.005 M

Reaction: L-Ornithine + Carbamoyl phosphate <-> Phosphate + L-Citrulline (SABIO-RK)